Relations of Homo sapiens ZNF70 in Comparative Toxicogenomics Database, through Pathway Commons
Pathway Commons computed the links between genes from records about chemicals. Many just mean that two genes share a chemical or a treatment in the cited papers.

ZNF70 has its expression controlled by INS [PMID 28628672].
ZNF70 is affected by 17beta-estradiol [PMID 31614463]; 2,3,7,8-tetrachlorodibenzodioxine [PMID 22574217]; 3-isobutyl-1-methyl-7H-xanthine [PMID 28628672]; Arsenic [PMID 25304211]; Arsenic Trioxide [PMID 20458559]; CGP 52608 [PMID 28238834]; N(alpha)-methyl-L-tryptophan [PMID 31054353]; aflatoxin B1 [PMID 27153756]; aristolochic acid A [PMID 33212167]; avobenzone [PMID 31016361]; bisphenol A [PMID 28628672]; bisphenol F [PMID 28628672]; cisplatin [PMID 27594783]; dexamethasone [PMID 28628672]; dicrotophos [PMID 28302478]; doxorubicin [PMID 29803840]; indometacin [PMID 28628672]; ozone [PMID 35430440]; paracetamol [PMID 29067470]; sunitinib [PMID 31533062]; urethane [PMID 28818685]; valproic acid [PMID 23179753, 27188386].
ZNF70 is in a complex with RORA.